1-deoxy-D-xylulose 5-phosphate biosynthesis in Shewanella putrefaciens (strain CN-32 / ATCC BAA-453)

Class: Metabolic intermediate biosynthesis

Sub-pathway: 1-deoxy-D-xylulose 5-phosphate from D-glyceraldehyde 3-phosphate and pyruvate
Step 1 of 1: 1-deoxy-D-xylulose-5-phosphate synthase, gene dxs (Sputcn32_1275), UniProt A4Y4X0, EC 2.2.1.7
  D-glyceraldehyde 3-phosphate + pyruvate + H(+) = 1-deoxy-D-xylulose 5-phosphate + CO2 [RHEA:12605]
  Cofactors: Mg(2+), thiamine diphosphate
  Evidence for the pathway: by sequence model
